tridecaprenyl diphosphate biosynthesis (MetaCyc pathway; reactions matched in BKMS-react)

-  (EC 2.5.1): (2E,6E)-farnesyl diphosphate + 3-methylbut-3-en-1-yl diphosphate = all-trans-tridecaprenyl diphosphate + diphosphate
   note: natural substrates
   ids: MetaCyc RXN-9364
Gene names in square brackets are Swiss-Prot proteins with that EC number.